# Colistin sulfate and fradiomycin sulfate
KEGG drug D02530
Also called: Colimy foam (TN)

## Properties
* Formula: C55H95N16O13R. C22H41N5O13(R1)(R2). 3H2SO4. xH2SO4
* Component: Colistin sulfate, Fradiomycin sulfate

## Efficacy
* Antibacterial

## Comment
* Fradiomycin sulfate B (R1=H, R2=CH2NH2), Fradiomycin sulfate C (R1=CH2NH2, R2=H)

## Cross-references
* PubChem: 17396704
